valrubicin
Homo sapiens, Comparative Toxicogenomics Database, MeSH C016163

Valrubicin results in decreased activity of protein:
- ABCB11 (PMID 23956101)
